romidepsin
Type: chemical
Organism: Homo sapiens
Identifier: CHEBI:61080

Targets:
- romidepsin (chemical) down-regulates the activity of HDAC1 by chemical inhibition. PMID 20139990
- romidepsin (chemical) down-regulates the activity of HDAC2 by chemical inhibition. PMID 20139990
- romidepsin (chemical) down-regulates the activity of HDAC3 by chemical inhibition. PMID 20139990
- romidepsin (chemical) down-regulates the activity of HDAC4 by chemical inhibition. PMID 20139990
- romidepsin (chemical) down-regulates the activity of HDAC5 by chemical inhibition. PMID 20139990
- romidepsin (chemical) down-regulates the activity of HDAC6 by chemical inhibition. PMID 20139990
- romidepsin (chemical) down-regulates the activity of HDAC7 by chemical inhibition. PMID 20139990
- romidepsin (chemical) down-regulates the activity of HDAC8 by chemical inhibition. PMID 20139990
- romidepsin (chemical) down-regulates the activity of HDAC9 by chemical inhibition. PMID 20139990